MNXR156752: Iron III chelated mycobactin T exchange

Reaction: Iron III chelated mycobactin T (MNXM1092971) [side 1] = Iron III chelated mycobactin T (MNXM1092971) [side 2]
Mass and charge balanced. Transport between compartments.
Compounds:
- Iron III chelated mycobactin T (MNXM1092971; biggM:fe3mcbtt)

The same reaction in each source database:
- BiGG EX_fe3mcbtt_e (Iron III chelated mycobactin T exchange): Iron III  chelated mycobactin T [model boundary] = Iron III  chelated mycobactin T [extracellular]
